Pathway figure: WNT Signaling in Melanoma
Paper: WNT Signaling in Melanoma. Anna Gajos-Michniewicz, et al. Int J Mol Sci. 2020 Jul;21(14):4852. PMC7402324, F2
Text mining of the figure suggests these Homo sapiens genes: RHO, CDC42, ROR2

Caption: An overview of non-canonical WNT-signaling pathways: (A) WNT/planar cell polarity-signaling pathway (PCP) is initiated by WNT binding to FZD and ROR, then DVL is recruited and DVL-Daam-1 complex is activated, followed by JNK and ROCK activation and cytoskeletal rearrangement; (B) WNT/Ca2+-signaling pathway is initiated by WNT binding to FZD and ROR, with further G-protein triggered phospholipase C activation leading to phospholipase C intracellular calcium fluxes and downstream calcium dependent responses. AP-1—activator protein 1; CaMKII—Ca2+/calmodulin dependent kinase II; CaN—calcineurin; CDC42—cell division cycle 42; DAG—diacylglycerol; DAAM1—DVL associated activator of morphogenesis; DVL—disheveled; FZD—frizzled; JNK—c-Jun N-terminal kinases; NLK—nemo like kinase; NFAT—nuclear factor of activated T-cells; PIP2—phosphatidylinositol (4,5)-biphosphates; PKC—protein kinase C; PLC—phospholipase C; RAC—Ras-related C3 botulinum toxin substrate; RHO—Ras homolog gene family; ROCK—Rho-associated kinase; ROR—RAR-related orphan receptor; TAK1—transforming growth factor beta-activated kinase 1.
